A mathematical model

Compartments: Cytosol; Nucleus; Extraclellular; NM; PM

Species
- PIP2_PHGFP: symbol PIP2_PHGFP_PM; in PM; initial 0
- Pleckstrin homology domain_GFP: symbol PH_GFP_Cyt; in Cytosol; initial 1
- Phosphatidylinositol: symbol PI_PM; in PM; initial 1.2e+06
- stimulus: symbol stim_PM; in PM; initial 0
- IP3_PHGFP: symbol IP3_PHGFP_Cyt; in Cytosol; initial 0
- Phosphatidylinositolbisphosphate: symbol PIP2_PM; in PM; initial 12000
- Phosphatidylinositol 4-phosphate: symbol PIP_PM; in PM; initial 0
- Diacylglycerol: symbol DAG_PM; in PM; initial 2000
- photon: symbol hv_Cytosol; in Cytosol; initial 0
- Caged_IP3: symbol IP3X_Cytosol; in Cytosol; initial 0
- Phospholipase C: symbol PLC_PM; in PM; initial 0
- 1-Phosphatidylinositol-4,5-bisphosphate phosphodiesterase: symbol PLC_act_PM; in PM; initial 0
- Inositol-1,4,5-trisphosphate: symbol IP3_Cyt; in Cytosol; initial 0.16

Reactions
1. IP3deg: Inositol-1,4,5-trisphosphate => (nothing)
   rate = (kIP3deg * (IP3_Cyt - IP3_basal))
   with IP3_basal = 0.16 uM, kIP3deg = 0.16 s-1
   in Cytosol
2. IP3-PHGFP: Inositol-1,4,5-trisphosphate + Pleckstrin homology domain_GFP <=> IP3_PHGFP
   rate = (((kf_IP3PH * IP3_Cyt) * PH_GFP_Cyt) - (kr_IP3PH * IP3_PHGFP_Cyt))
   with kf_IP3PH = 100 s-1.uM-1, kr_IP3PH = (kf_IP3PH * KdIP3PH) s-1, KdIP3PH = 2 uM
   in Cytosol
3. PIPSyn: Phosphatidylinositol <=> Phosphatidylinositol 4-phosphate
   rate = ((Ratebasal_PIPsyn + Ratestim_PIPsyn) * PI_PM)
   with Ratestim_PIPsyn = (kStimSynPIP * exp( - ((t - tauPIPsyn) / PIPsyndecay)) * (t > tauPIPsyn)) s-1, Ratebasal_PIPsyn = (0.581 * (PIP_PM < PIP_basal) * kBasalSynPIP * ( - 1.0 + exp(((PIP_basal - PIP_PM) / PIP_basal)))) s-1, kBasalSynPIP = 0.0015 s-1, PIP_basal = 2857 molecules.um-2, tauPIPsyn = 0.05 s, PIPsyndecay = 10 s, kStimSynPIP = 0.01 s-1
   in PM
4. PIP2_hyd: Phosphatidylinositolbisphosphate <=> Diacylglycerol + Inositol-1,4,5-trisphosphate
   modifier: 1-Phosphatidylinositol-4,5-bisphosphate phosphodiesterase (raises the rate)
   rate = (k_PIP2hyd * PIP2_PM * PLC_act_PM)
   with k_PIP2hyd = 1.188 um2.molecules-1.s-1
   in PM
5. IP3_uncaging: Caged_IP3 <=> Inositol-1,4,5-trisphosphate
   modifier: photon (raises the rate)
   rate = (intensity * IP3X_Cytosol * hv_Cytosol)
   with intensity = 100000 uM-1.s-1
   in Cytosol
6. PIP2_PH_hyd: PIP2_PHGFP <=> Pleckstrin homology domain_GFP + Inositol-1,4,5-trisphosphate + Diacylglycerol
   modifier: 1-Phosphatidylinositol-4,5-bisphosphate phosphodiesterase (raises the rate)
   rate = (k_PIP2PHhyd * PLC_act_PM * PIP2_PHGFP_PM)
   with k_PIP2PHhyd = 50 um2.molecules-1.s-1
   in PM
7. PIP2_PH: Pleckstrin homology domain_GFP + Phosphatidylinositolbisphosphate <=> PIP2_PHGFP
   rate = (((kf_PIP2PH * PH_GFP_Cyt) * PIP2_PM) - (kr_PIP2PH * PIP2_PHGFP_PM))
   with kf_PIP2PH = 200 s-1.uM-1, kr_PIP2PH = (kf_PIP2PH * KdPIP2PH) s-1, KdPIP2PH = 2 uM
   in PM
8. PLCact: Phospholipase C <=> 1-Phosphatidylinositol-4,5-bisphosphate phosphodiesterase
   modifier: stimulus
   rate = ((KfPLCact * PLC_PM * stim_PM * signal) - (krPLCact * PLC_act_PM))
   with KfPLCact = 1000, krPLCact = 10, signal = ((t > tau0) * exp( - ((t - tau0) / stimdecay))), stimdecay = 6, tau0 = 0.05
   in PM
9. PIP2Syn: Phosphatidylinositol 4-phosphate <=> Phosphatidylinositolbisphosphate
   rate = ((Rate_PIP2Synbasal + Rate_PIP2SynStim) * PIP_PM)
   with Rate_PIP2Synbasal = (0.581 * (PIP2_PM < PIP2_basal) * kBasalSynPIP2 * ( - 1.0 + exp(((PIP2_basal - PIP2_PM) / PIP2_basal)))) s-1, Rate_PIP2SynStim = (kStimSynPIP2 * exp( - ((t - tauPIP2syn) / PIP2syndecay)) * (t > tauPIP2syn)) s-1, kStimSynPIP2 = 0.01 s-1, tauPIP2syn = 0.05 s, PIP2syndecay = 10 s, PIP2_basal = 1072 molecules.um-2, kBasalSynPIP2 = 0.045 s-1
   in PM

This is PIP2 Hydrolysis (Xu, C. et al. (2003) J. Cell Biology 161, 779-791) (Virtual Cell model, repository virtualcell/vcdb).



cloned from 'PIP2 Hydrolysis (Xu, C. et al. (2003) J. Cell Biology 161, 779-791)' owned by user les
This model is intended for anlaysis of PH-GFP experiments and includes binding of the probe to both PIP2 on the plasma membrane and IP3 in the cytosol. The system is based on bradykinin induced calcium release mediated by IP3 in N1E-115 neuroblastoma cells.